Pathway: glyoxylate cycle
Organism: Rhodopseudomonas palustris (strain HaA2)

Class: Carbohydrate metabolism

Sub-pathway: (S)-malate from isocitrate
Step 2 of 2: Malate synthase G, gene glcB (RPB_1395), UniProt Q2J0A5, EC 2.3.3.9
  glyoxylate + acetyl-CoA + H2O = (S)-malate + CoA + H(+) [RHEA:18181]
  Cofactors: Mg(2+)
  Location: Cytoplasm
  Function: Involved in the glycolate utilization. Catalyzes the condensation and subsequent hydrolysis of acetyl-coenzyme A (acetyl-CoA) and glyoxylate to form malate and CoA.
  Evidence for the pathway: by sequence model
